HNRNPD protein (gene HNRNPD, UniProt A6H6Y0, BMDBP01638)

Organism: Bos taurus
Type: enzyme
General function: Involved in nucleic acid binding

Associated metabolites
trans-Aconitic acid